Relations of Homo sapiens TSPYL1 in Comparative Toxicogenomics Database, through Pathway Commons
This database curates links between chemicals and genes. Its gene-to-gene pairs are inferred by rule, often only because both genes are linked to the same chemical, so the cited papers may not show a direct effect.

TSPYL1 has its expression controlled by INS [PMID 28628672].
TSPYL1 is affected by 3-isobutyl-1-methyl-7H-xanthine [PMID 28628672]; CGP 52608 [PMID 28238834]; Enterolactone [PMID 19167446]; Lactic Acid [PMID 30851411]; all-trans-retinoic acid [PMID 33167477]; benzo[a]pyrene [PMID 27901495]; bisphenol F [PMID 28628672]; cadmium atom [PMID 35301059]; chloropicrin [PMID 28476498]; coumestrol [PMID 19167446]; dexamethasone [PMID 28628672]; indometacin [PMID 28628672]; paracetamol [PMID 22230336, 33387578]; ribonucleotide; sunitinib [PMID 31533062]; urethane [PMID 28818685].
TSPYL1 is in a complex with RORA.